Pathway figure: Modeling Neoadjuvant chemotherapy resistance in vitro increased NRP‐1 and HER2 expression and converted MCF7 breast cancer subtype
Paper: Modeling Neoadjuvant chemotherapy resistance in vitro increased NRP‐1 and HER2 expression and converted MCF7 breast cancer subtype. Noura Al‐Zeheimi, et al. Br J Pharmacol. 2020 May;177(9):2024-2041. PMC7161552, F10
Automatic matches of the figure's words to Homo sapiens gene names (unchecked): EGFR, NRP1, PTEN, HDAC4, CCNB1

Caption: In vitro modelling of neoadjuvant chemotherapy (NAC) resistance revealed different pathways of resistance in MDA‐MB‐231 and MCF7 cells. (a) Resistant MDA‐MB‐231 cells activated NRP‐1/integrin β3/FAK/NF‐κBp65 but down‐regulated BCRP/ABCG2. On the other hand, (b) MCF7 cells resistant to 4xAC overexpressed NRP‐1 and ER‐α and induced EGFR expression and phosphorylation, which consequently activated the FAK/PI3K/AKT/NF‐κBp65pathway, in addition to increasing ER‐α, EGFR2, HER‐2, and TNFR2. (c) Additional paclitaxel cycles in MCF7 cells (4xAC + 4xPAC0 up‐regulated BCRP/ABCG2 in response to the increase in cyclin B1 and deactivated the FAK/PI3K/AKT/NF‐κBp65signalling pathway
